YJU2B (Homo sapiens): relations recorded in Comparative Toxicogenomics Database

YJU2B is affected by FR900359 [PMID 37730182]; N(alpha)-methyl-L-tryptophan [PMID 31054353]; N,N,N',N'-tetrakis(2-pyridylmethyl)ethylenediamine [PMID 12756304]; aristolochic acid A [PMID 33212167]; bisphenol A [PMID 31601247]; caffeine [PMID 35688186]; cyclosporin A [PMID 20106945, 25562108]; diazinon [PMID 22964155]; hydrogen peroxide [PMID 18951874]; methyl methanesulfonate [PMID 23649840]; quercetin [PMID 21632981]; resorcinol [PMID 22623647]; sunitinib [PMID 31533062]; theophylline [PMID 18951874]; tunicamycin [PMID 22378314, 29453283]; urethane [PMID 28818685]; zinc sulfate [PMID 12756304].